Organism: Homo sapiens

Receptors in cell-cell communication lists:
[this ligand] (Protocadherin gamma-A8): listed by CellChatDB v2, ConnectomeDB2025; PCDH signalling; cell-cell contact; inferred from the human pair; PMID 35253643, 32694982, 25171406

Ligand: PCDHGA8
Protein name: Protocadherin gamma-A8